Shank2 (MGI:MGI:2671987)
Organism: Mus musculus
Type: Gene Ontology causal activity model

Other statements:
- Shank2 (located in presynaptic active zone) [sequence orthology: PMID 21119615]